GSK 1363089
Homo sapiens, Comparative Toxicogenomics Database, MeSH C544831

GSK 1363089 results in decreased activity of protein:
- ABCB1, ABCG2 (PMID 38367674)
- AXL (PMID 22751098)

GSK 1363089 results in decreased phosphorylation of protein:
- MET, SRC (PMID 22241084)

Interactions in context:
- GSK 1363089 inhibits the reaction [ABCB1 protein results in decreased susceptibility to Doxorubicin] (PMID 38367674)
- [GSK 1363089 results in decreased activity of ABCB1 protein] which results in decreased export of Rhodamine 123 (PMID 38367674)
- GSK 1363089 inhibits the reaction [ABCG2 protein results in decreased susceptibility to Mitoxantrone] (PMID 38367674)
- [GSK 1363089 results in decreased activity of ABCG2 protein] which results in decreased export of Mitoxantrone (PMID 38367674)
- [GSK 1363089 results in decreased activity of AXL protein] which results in increased susceptibility to Erlotinib Hydrochloride (PMID 22751098)
- [SM 164 co-treated with GSK 1363089] results in decreased expression of CCND1 protein (PMID 22241084)

Effects on cell and tissue processes:
- [GSK 1363089 inhibits the reaction [ABCB1 protein results in decreased susceptibility to Doxorubicin]] which results in decreased cellular metabolic process, in Uterus, Cell Line, Tumor (PMID 38367674)
- [GSK 1363089 inhibits the reaction [ABCG2 protein results in decreased susceptibility to Mitoxantrone]] which results in decreased cellular metabolic process, in MCF-7 Cells (PMID 38367674)
